# Zinc transporter ZIP13 (gene SLC39A13, UniProt Q96H72, HMDBP11946, locus 11p11.2); also called LIV-1 subfamily of ZIP zinc transporter 9, Solute carrier family 39 member 13, Zrt- and Irt-like protein 13, LZT-Hs9, ZIP-13

Organism: Homo sapiens
Specific function: Acts as a zinc-influx transporter.

## Gene Ontology
Biological process: cellular zinc ion homeostasis; connective tissue development
Cellular component: perinuclear region of cytoplasm; integral to Golgi membrane
Molecular function: zinc ion transmembrane transporter activity